MNXR187526: reaction in the MetaNetX namespace

Reaction: a reduced two electron carrier (MNXM36) + sulfite (MNXM726339) + DsrC-L-Cysteine (MNXM744338) = DsrC-trisulfides (MNXM744187) + Acceptor (MNXM8975) + 3 H2O (WATER)
Not balanced or not checked.

The same reaction in each source database:
- ModelSEED rxn47581: 3 H2O + Acceptor + DsrC-trisulfides = 2 H+ + Sulfite + Donor-H2 + DsrC-L-Cysteine
